Organism: Homo sapiens

Ligands in cell-cell communication lists:
1. THBS1 (Thrombospondin-1): listed by Baccin 2019 (via LIANA), CellChatDB (via LIANA), CellChatDB v2, CellPhoneDB v5, CellTalkDB, Cellinker (via LIANA), ConnectomeDB2025, EMBRACE (via LIANA), LIANA consensus, LRdb, NicheNet v1, NicheNet v2, OmniPath ligrecextra, Ramilowski 2015, Raredon 2019, connectomeDB2020, iTALK; THBS signalling; ecm-receptor; KEGG: hsa04512; Signaling by Thrombospondin precursor; ligand-receptor; secreted ligand; literature supported; stimulation; Matrix glycoproteins; PMID 10487979, 1379600, 10772961, 21536744, 33997182, 23640500
2. COL1A1 (Collagen alpha-1(I) chain): listed by Baccin 2019 (via LIANA), CellTalkDB, Cellinker (via LIANA), EMBRACE (via LIANA), LIANA consensus, LRdb, NicheNet v1, NicheNet v2, OmniPath ligrecextra, Ramilowski 2015, connectomeDB2020, iTALK; secreted ligand; literature supported; predicted; PMID 2468670
3. COL1A2 (Collagen alpha-2(I) chain): listed by Baccin 2019 (via LIANA), CellTalkDB, Cellinker (via LIANA), EMBRACE (via LIANA), LIANA consensus, LRdb, NicheNet v2, OmniPath ligrecextra, Ramilowski 2015, iTALK; literature supported; PMID 10772928
4. THBS2 (Thrombospondin-2): listed by CellChatDB (via LIANA), CellChatDB v2, CellPhoneDB v5, CellTalkDB, ConnectomeDB2025, LIANA consensus, LRdb, NicheNet v2, OmniPath ligrecextra; THBS signalling; ecm-receptor; KEGG: hsa04512; Signaling by Thrombospondin precursor; ligand-receptor; stimulation; PMID 20714802
5. COMP (Cartilage oligomeric matrix protein): listed by CellChatDB (via LIANA), CellChatDB v2, CellTalkDB, ConnectomeDB2025, LIANA consensus, NicheNet v1, NicheNet v2, OmniPath ligrecextra; THBS signalling; ecm-receptor; KEGG: hsa04512; stimulation; PMID 30231922
6. SAA1 (Serum amyloid A-1 protein): listed by ConnectomeDB2025, ICELLNET v2, LIANA consensus, NicheNet v2, connectomeDB2020; secreted ligand; PMID 20075072
7. THBS4 (Thrombospondin-4): listed by CellChatDB (via LIANA), CellChatDB v2, LIANA consensus, NicheNet v2, OmniPath ligrecextra; THBS signalling; ecm-receptor; KEGG: hsa04512; stimulation
8. S100A12 (Protein S100-A12): listed by CellTalkDB, ConnectomeDB2025, LIANA consensus, NicheNet v2; PMID 27734162
9. S100A8 (Protein S100-A8): listed by CellTalkDB, ConnectomeDB2025, LIANA consensus, NicheNet v2; PMID 31794767, 11141076
10. S100A9 (Protein S100-A9): listed by CellTalkDB, ConnectomeDB2025, LIANA consensus, NicheNet v2; PMID 24691441, 11141076
11. THBS3 (Thrombospondin-3): listed by CellChatDB (via LIANA), CellChatDB v2, Cellinker (via LIANA), OmniPath ligrecextra; THBS signalling; ecm-receptor; KEGG: hsa04512; stimulation; PMID 1379600
12. PCSK9 (Proprotein convertase subtilisin/kexin type 9): listed by Cellinker (via LIANA), LIANA consensus, NicheNet v2
13. WNT1 (Proto-oncogene Wnt-1): listed by CellPhoneDB (via LIANA), LIANA consensus, NicheNet v1; predicted
14. CD9 (CD9 antigen): listed by Cellinker (via LIANA), NicheNet v2
15. LY6H (Lymphocyte antigen 6H): listed by ConnectomeDB2025, ICELLNET v2; PMID 36178190
16. NRN1 (Neuritin): listed by ConnectomeDB2025, ICELLNET v2; PMID 36178190
17. SCRG1 (Scrapie-responsive protein 1): listed by ConnectomeDB2025, ICELLNET v2; PMID 36178190
18. VWC2L (von Willebrand factor C domain-containing protein 2-like): listed by ConnectomeDB2025, ICELLNET v2; PMID 36178190
19. ADAMTS13 (A disintegrin and metalloproteinase with thrombospondin motifs 13): listed by ConnectomeDB2025; PMID 19389207
20. APOA1 (Apolipoprotein A-I): listed by NicheNet v1; predicted
21. APOB (Apolipoprotein B-100): listed by NicheNet v1; predicted
22. APP (Amyloid-beta precursor protein): listed by NicheNet v1; predicted
23. Cholesterol: listed by MEBOCOST; metabolite receptor; transporter; PMID 21763723, 32531545, 16133421, 10383407, 23247049, 15949682, 12145296, 28928671, 29883404, 34584385, 19718657, 29593722, 25174330, 27890613, 32684173, 18311054, 24371122, 21262584, 16959872, 20338238, 25250848, 23099443, 15168018, 16299001, 26828064, 19147991, 10946357, 23880196, 19016618, 23422832, 21474828, 28122883, 30702457, 21272192, 15136056, 18331615, 17464999, 32058595, 18276752, 31988148, 34603769, 17291449, 20170635, 16503643, 10713080, 10625497, 21674150, 26153221, 12488595, 24733016, 29533793, 12547883, 26582580, 31967154, 28634191, 20112301, 19937569, 21181286, 20360851, 33457418, 21217164, 16123174, 24515116, 18402819, 19028791, 27323079, 18305138, 33211179, 21034810, 11718687, 24162852, 18772361, 32308181, 25703059, 22858201, 28555086, 26759003, 28965954, 16517147, 32982800, 15345670, 19436068, 26832365, 21190831, 25855981, 32952497, 19074161
24. FGF21 (Fibroblast growth factor 21): listed by NicheNet v1; predicted
25. Hydrogen sulfide: listed by MEBOCOST; metabolite receptor; transporter; PMID 31262715
26. ITGA6 (Integrin alpha-6): listed by Cellinker (via LIANA)
27. ITGB1 (Integrin beta-1): listed by NicheNet v1; predicted
28. TLR2 (Toll-like receptor 2): listed by Cellinker (via LIANA)
29. TLR6 (Toll-like receptor 6): listed by Cellinker (via LIANA)
30. Vitamin D3: listed by MEBOCOST; metabolite receptor; transporter

Receptor: CD36
Protein name: Platelet glycoprotein 4